MNXR191965: isochorismate pyruvate-hydrolase

Reaction: (2S,3S)-2,3-dihydroxy-2,3-dihydrobenzoate (MNXM1107703) + pyruvate (MNXM23) = isochorismate (MNXM799) + H2O (WATER)
Mass and charge balanced.
Compounds:
- (2S,3S)-2,3-dihydroxy-2,3-dihydrobenzoate (MNXM1107703; chebi:58764), C7H7O4, charge -1, SMILES O=C([O-])C1=CC=C[C@H](O)[C@H]1O
- pyruvate (MNXM23; chebi:15361), C3H3O3, charge -1, SMILES CC(=O)C(=O)[O-]
- isochorismate (MNXM799; chebi:29780), C10H8O6, charge -2, SMILES C=C(O[C@H]1C=CC=C(C(=O)[O-])[C@@H]1O)C(=O)[O-]
- H2O (WATER; mnx:WATER), H2O, charge 0, SMILES [H]O[H]
EC numbers: 3.3.2.1 (isochorismatase)

The same reaction in each source database:
- KEGG R03037 (isochorismate pyruvate-hydrolase): Isochorismate + H2O <=> (2S,3S)-2,3-Dihydro-2,3-dihydroxybenzoate + Pyruvate
- MetaCyc ISOCHORMAT-RXN: H2O + isochorismate => pyruvate + (2S,3S)-2,3-dihydroxy-2,3-dihydrobenzoate
- Rhea 11112: isochorismate + H2O = (2S,3S)-2,3-dihydroxy-2,3-dihydrobenzoate + pyruvate
- ModelSEED rxn02177 (Isochorismate pyruvate-hydrolase; 2,3-dihydro-2,3-dihydroxybenzoate synthase; 2,3-dihydroxy-2,3-dihydrobenzoate synthase; 2,3-dihydroxy-2,3-dihydrobenzoic synthase; R03037; isochorismatase; isochorismate pyruvate-hydrolase): H2O + Isochorismate = Pyruvate + 2,3-Dihydroxy-2,3-dihydrobenzoate
